TLK2 (tousled-like kinase 2)
Signalling relations curated in SPIKE. Organism: Homo sapiens.

Upstream: CHEK1 inhibits (-) TLK2 by phosphorylation [Dai 2010, PMID 20068082] [Groth 2003, PMID 12660173]
Interacts with: ASF1B (Y2H) [PMID 17145710, 17353931]; MBP (IP) [PMID 16713569]